# hsa-miR-4499

Organism: Mus musculus
Source: miRTarBase
Content: experimentally tested microRNA to target interactions; genes are those of the organism named

Weak evidence from HITS-CLIP聽, PMID 24038734 (1):
Map1b
